1-deoxyxylonojirimycin (cpd21776) in ModelSEED biochemistry

formula C5H12NO3, charge 1, mass 133.0; SMILES O[C@H]1[C@H](O)C[NH2+]C[C@@H]1O; InChIKey RMCNETIHECSPMZ-SCDXWVJYSA-O

MetaCyc 1-DEOXYXYLONOJIRIMYCIN

Formed in:
- H2O [inside] + ATP [inside] + 1-deoxyxylonojirimycin [outside] => ADP [inside] + Phosphate [inside] + H+ [inside] + 1-deoxyxylonojirimycin [inside] (rxn18359, EC 3.6.3.17)
- 1-deoxyxylonojirimycin [outside] <=> 1-deoxyxylonojirimycin [inside] (rxn29368)
- H+ [outside] + 1-deoxyxylonojirimycin [outside] <=> H+ [inside] + 1-deoxyxylonojirimycin [inside] (rxn29534)